OptFlux repository model iBP722: genome-scale metabolic model of an organism that the file does not name

The model has 1072 reactions, 947 metabolites and 723 genes. Metabolites by compartment: cytosol 712, extracellular space 125, periplasm 110.
The model file names no subsystems; reactions are grouped by the subsystem or pathway that their identifiers have in BiGG, VMH, KEGG or MetaCyc, so a group may be only a fragment of its pathway.

Subsystems (reactions, genes):
- Transport: 285, 204
- Reactions with no subsystem: 154, 156
- Exchange and demand reactions: 127, 0
- Cofactor and Prosthetic Group Biosynthesis: 88, 80
- Cell Envelope Biosynthesis: 65, 30
- Nucleotide Salvage Pathway: 65, 34
- Alternate Carbon Metabolism: 57, 66
- Purine and Pyrimidine Biosynthesis: 21, 17
- Lipopolysaccharide Biosynthesis / Recycling: 18, 19
- Arginine and proline metabolism: 18, 17
- Tyrosine, Tryptophan, and Phenylalanine Metabolism: 17, 19
- Glycolysis / Gluconeogenesis: 13, 18
- Valine, leucine, and isoleucine metabolism: 12, 10
- Murein Biosynthesis: 11, 13
- Threonine and Lysine Metabolism: 10, 12
- Histidine metabolism: 10, 10
- Pentose phosphate pathway: 10, 16
- Methionine Metabolism: 7, 7
- Pyruvate metabolism: 7, 10
- Citric Acid Cycle: 7, 12
- Alanine and Aspartate Metabolism: 6, 6
- Cysteine Metabolism: 5, 5
- Oxidative Phosphorylation: 4, 11
- Membrane Lipid Metabolism: 4, 7
- Glycine and Serine Metabolism: 4, 4
- Glycerophospholipid metabolism: 3, 1
- Anaplerotic Reactions: 3, 3
- Transport, extracellular: 2, 1
- Biotin metabolism: 2, 2
- Starch and sucrose metabolism: 2, 2
- Methylglyoxal Metabolism: 2, 3
- Glyoxylate Metabolism: 2, 3
- ROS Detoxification: 2, 3
- Fatty acid activation: 2, 1
- Folate Metabolism: 2, 1
- Peptidoglycan Metabolism: 2, 3
- Glutamate metabolism: 2, 2
- Biomass and maintenance functions: 1, 11
- Murein Recycling: 1, 1
- Fructose and mannose metabolism: 1, 1
- Fatty Acid Degradation: 1, 1
- Glycine, serine, alanine, and threonine metabolism: 1, 1
- Pyridoxine Metabolism: 1, 1
- Peptidoglycan biosynthesis: 1, 0
- SUC transport: 1, 10
- Butanoate metabolism: 1, 1
- Teichoic acid biosynthesis: 1, 1
- Amino acids and related molecules: 1, 1
- Fatty acid biosynthesis: 1, 1
- Selenoamino acid metabolism: 1, 1
- ATP-driven transport: 1, 3
- Transport of unknown mechanism: 1, 0
- NAD Metabolism: 1, 1
- Sulfur metabolism: 1, 3
- CoA Biosynthesis: 1, 1
- Porphyrin and chlorophyll metabolism: 1, 1
- Sulfite metabolism: 1, 1
- Glycerolipid metabolism: 1, 2

Biomass reaction Biomass: 0.142 RNA + 0.40701 Glycogen + 0.035 PEPTIDO + 0.01235 Lps c + 0.088 PHOSPHOLIPID + 0.568 PROTEIN + 0.01 CAV + 0.044 DNA => BIOMASS